Relations of Homo sapiens BCAT1 in HumanCyc, through Pathway Commons
The pairs below are inferred automatically from reactions and complexes. Any citations are for those, not for the pair itself.

BCAT1 catalyses a step that follows the step catalysed by D2HGDH [PMID 6933702, 15070399]; GOT1 [PMID 2225456, 3346220, 6930651, 6933702, 7113743, 7460273 and 4 more]; GOT1L1 [PMID 6933702]; GPT [PMID 1931970, 6933702, 9119391, 9165094, 9866202, 11863375 and 2 more]; GPT2 [PMID 6933702, 9165094, 9866202, 11863375, 16489927]; IDH1 [PMID 319948, 894284, 3003502, 4436326, 5114531, 6933702 and 5 more]; IDH2 [PMID 11969, 319948, 894284, 3003502, 4436326, 5114531 and 2 more]; L2HGDH [PMID 6933702]; PSAT1 [PMID 6933702, 9165094, 12633500, 16141215]; SLC3A2 [PMID 200, 1348489, 1376926, 6933702, 7534987, 8954799 and 16 more]; SLC6A18 [PMID 6933702, 19478081]; SLC7A5 [PMID 6933702, 9165094, 12634921, 14770309, 14770310, 19035290]; SLC7A6 [PMID 6933702, 9165094, 11546643, 14770309, 14770310, 18195088].
BCAT1 catalyses a step that precedes the step catalysed by EARS2 [PMID 6933702]; EPRS1 [PMID 6933702, 8188258, 16141215]; FPGS [PMID 1409616, 6933702, 8662720, 9165094, 10777604, 16141215]; GAD1 [PMID 1924293, 6933702, 8088791, 9165094, 10673368, 14691540 and 3 more]; GAD2 [PMID 1924293, 6933702, 8088791, 9165094, 10673368, 14691540 and 3 more]; GCLC [PMID 6933702, 7826375, 9165094, 9675072, 10515893, 10733484 and 3 more]; GCLM [PMID 6933702, 7826375, 9165094, 9675072, 10515893, 10733484 and 3 more]; GLUL [PMID 6933702, 8551033, 9165094, 9359847, 16141215, 16267323 and 2 more]; GOT1 [PMID 2225456, 3346220, 6930651, 6933702, 7113743, 7460273 and 4 more]; GOT1L1 [PMID 6933702]; GPT [PMID 1931970, 6933702, 9119391, 9165094, 9866202, 11863375 and 2 more]; GPT2 [PMID 6933702, 9165094, 9866202, 11863375, 16489927]; HPD [PMID 6933702, 11027593]; NAGS [PMID 6933702, 7126172]; PSAT1 [PMID 6933702, 9165094, 12633500, 16141215]; RIMKLA [PMID 6933702, 16141215, 20657015, 21454531, 21644997]; SLC17A6 [PMID 6933702, 8632143, 9165094, 11432869, 11698620, 12151341 and 3 more]; SLC17A7 [PMID 6933702, 8632143, 9165094, 11001057, 11432869, 11698620 and 5 more]; SLC17A8 [PMID 6933702, 8632143, 9165094, 11432869, 11698620, 12151341 and 4 more]; SLC3A2 [PMID 200, 6933702, 7358676, 9165094, 10574970, 11417227 and 7 more]; SLC7A11 [PMID 6933702, 7358676, 9165094, 11417227, 14770310, 15151999 and 1 more].